Relations of Homo sapiens ARHGAP22 in PhosphoSitePlus, through Pathway Commons

ARHGAP22 has its phosphorylation controlled by AKT1 [PMID 21969604, 22617229, 23312004, 23911959, 24719451, 24782546 and 1 more].